Organism: Staphylococcus aureus (strain MW2)

Member: Coproheme decarboxylase, gene chdC (MW0542), UniProt Q8NXW5, EC 1.3.98.5
  Fe-coproporphyrin III + 2 H2O2 + 2 H(+) => heme b + 2 CO2 + 4 H2O [RHEA:56516]
  Fe-coproporphyrin III + H2O2 + H(+) => harderoheme III + CO2 + 2 H2O [RHEA:57940]
  harderoheme III + H2O2 + H(+) => heme b + CO2 + 2 H2O [RHEA:57944]
  Cofactors: Fe-coproporphyrin III
  Evidence for the pathway: by sequence model
Member: Coproporphyrin III ferrochelatase, gene cpfC (MW1773), UniProt P64126, EC 4.99.1.9
  coproporphyrin III + Fe(2+) => Fe-coproporphyrin III + 2 H(+) [RHEA:49572]
  Location: Cytoplasm
  Function: Involved in coproporphyrin-dependent heme b biosynthesis. Catalyzes the insertion of ferrous iron into coproporphyrin III to form Fe-coproporphyrin III.
  Evidence for the pathway: by sequence model

Pathway: protoheme biosynthesis (porphyrin-containing compound metabolism) in Staphylococcus aureus (strain MW2).
